TRIM51HP (Homo sapiens): relations recorded in Comparative Toxicogenomics Database

TRIM51HP is affected by benzo[e]pyrene [PMID 30157460]; methapyrilene [PMID 30157460].